MTG1: innate immunity interactions
Curated in InnateDB. Organism: Homo sapiens.

APP physically associates with MTG1 (physical association). protein array, PMID 21832049